TDRD10 (Homo sapiens): relations recorded in Comparative Toxicogenomics Database
This database curates links between chemicals and genes. Its gene-to-gene pairs are inferred by rule, often only because both genes are linked to the same chemical, so the cited papers may not show a direct effect.

TDRD10 is affected by Aflatoxin B2 alpha [PMID 30157460]; CGP 52608 [PMID 28238834]; PhIP [PMID 20816883]; Resveratrol [PMID 23557933]; aflatoxin B1 [PMID 30157460]; benzo[a]pyrene [PMID 27901495, 30157460]; benzo[e]pyrene [PMID 30157460]; methapyrilene [PMID 30157460]; valproic acid [PMID 29154799].
TDRD10 is in a complex with RORA.